L-valine biosynthesis in Ignisphaera aggregans (strain DSM 17230 / JCM 13409 / AQ1.S1)

Class: Amino-acid biosynthesis

Sub-pathway: L-valine from pyruvate
Step 2 of 4: Ketol-acid reductoisomerase (NAD(P)(+)), gene ilvC (Igag_1561), UniProt E0SRA9, EC 1.1.1.383
  (2R)-2,3-dihydroxy-3-methylbutanoate + NAD(+) = (2S)-2-acetolactate + NADH + H(+) [RHEA:30627] PMID:25172159, PMID:26644020
  (2R)-2,3-dihydroxy-3-methylbutanoate + NADP(+) = (2S)-2-acetolactate + NADPH + H(+) [RHEA:22068] PMID:25172159, PMID:26644020
  Cofactors: Mg(2+)
  Evidence for the pathway: by sequence model
